arginomycin biosynthesis (MetaCyc pathway; reactions matched in BKMS-react)

1. 5'-CMP + H2O = cytosine + ribose 5-phosphate
   enzyme: pyrimidine-5'-nucleotide nucleosidase (EC 3.2.2.10) [Escherichia coli K-12 ppnN]
   note: natural substrates
   ids: KEGG R00510; MetaCyc RXN-14065; BRENDA BS94787
2. UDP-alpha-D-glucuronate + cytosine = cytosyl-beta-D-glucuronate + UDP + H+
   enzyme:  (EC 2.4.1)
   note: natural substrates
   ids: MetaCyc RXN-15927
3. cytosyl-beta-D-glucuronate + oxidized electron carrier = cytosyl-4'-dehydro-beta-D-glucuronate + reduced two electron carrier
   enzyme:  (EC 1.1)
   note: natural substrates, generic
   ids: MetaCyc RXN-15928
4. cytosyl-4'-dehydro-beta-D-glucuronate + aminated amino group donor = cytosyl-4'-amino-beta-D-glucuronate + deaminated amino group donor
   enzyme:  (EC 2.6.1)
   note: natural substrates, generic
   ids: MetaCyc RXN-15929
5. 3-methylarginine + cytosinine + ATP = demethylarginomycin + ADP + phosphate + H+
   enzyme:  (EC 6.3.2)
   note: natural substrates
   ids: MetaCyc RXN-15931
6. S-adenosyl-L-methionine + L-leucyl-demethylarginomycin = L-leucyl-arginomycin + S-adenosyl-L-homocysteine + H+
   enzyme:  (EC 2.1.1)
   note: natural substrates
   ids: MetaCyc RXN-15933
7. cytosyl-4'-amino-beta-D-glucuronate = cytosinine
   enzyme: no enzyme assigned
   note: natural substrates
   ids: MetaCyc RXN-15930
8. demethylarginomycin + L-leucine + ATP = L-leucyl-demethylarginomycin + ADP + phosphate + H+
   enzyme:  (EC 6.3.2)
   note: natural substrates
   ids: MetaCyc RXN-15934
9. L-leucyl-arginomycin + H2O = L-leucine + arginomycin
   enzyme:  (EC 3.4.13)
   note: natural substrates
   ids: MetaCyc RXN-15932
Gene names in square brackets are Swiss-Prot proteins with that EC number.